Dopaminergic neurogenesis
Mus musculus pathway, WikiPathways WP1498
Classified as: regulatory pathway

Process describing various stages of dopaminergic neurogenesis. See also https://www.michaeljfox.org/foundation/grant-detail.php?grant_id=141

Steps of the pathway (the order is not curated; it follows the arrows of the diagram):
1. Otx2 -> Wnt1
2. Otx2 -> Shh
3. Otx2 -> Fgf8
4. Otx2 -| Nkx2-2
5. Wnt1 -> En1
6. Wnt1 -> Lmx1b
7. Wnt1 -> Pitx3
8. Wnt1 -| Shh
9. En1 -> Th
10. Lmx1b -> Wnt1
11. Pitx3 -> Th
12. Shh -> Gbx2
13. Shh -> Gli1
14. Shh -> Gli2
15. Shh -> Lmx1a
16. Shh -> Msx1
17. Shh -> Foxa2
18. Shh -> Stat3 (dashed line)
19. Shh -| Nkx2-2
20. Gbx2 -> Shh
21. Gbx2 -> Fgf8
22. Fgf8 -> Wnt1
23. Fgf8 -> Stat3 (dashed line)
24. Stat3 -> Msx1
25. Stat3 -> Foxa2 (dashed line)
26. Stat3 -> Sox2
27. Msx1 -> Neurog2
28. Msx1 -| Nkx6-1
29. Neurog2 -> Lmx1b
30. Lmx1b -> En1
31. Lmx1b -> Pitx3
32. Foxa2 -> En1
33. Foxa2 -> Lmx1a
34. Foxa2 -> Nurr1 (Nr4a2)
35. Foxa2 -> Shh
36. Foxa2 -> Mash1 (Ascl1)
37. Foxa2 -> Neurod1
38. Foxa2 -| Nkx2-2
39. Lmx1a -> Msx1
40. Lmx1a -> Neurog2
41. Nurr1 (Nr4a2) -> Cdkn1c
42. Cdkn1c -| Mash1 (Ascl1)
43. Gli1 -> Foxa2
44. En2 -> Th
45. Tgfb1 -> Shh
46. En1 -> Wnt1
47. Otx2 -> Mash1 (Ascl1)
48. Wnt1 -> Fgf8

Also drawn, without a connecting line: Ahd2 (Aldh1a1); Aadc (Ddc); Dat1 (Slc6a3); Vmat2 (Slc18a2); En2; Ret; Retinoic acid

Gene products (30): Neurod1, Otx2, Cdkn1c, En2, Lmx1b, Wnt1, Gli2, Neurog2, Msx1, Ddc, Stat3, Aldh1a1, Slc6a3, En1, Nkx2-2, Nr4a2, Th, Ascl1, Ret, Pitx3, Slc18a2, Fgf8, Nkx6-1, Gbx2, Foxa2, Lmx1a, Gli1, Shh, Sox2, Tgfb1

Small molecules: Retinoic acid

Diagram labels: Regionalization; Specification; Differentiation; Maturation